Regulon: ScrR regulon
Organism: Alteromonas macleodii 'Deep ecotype'
Source: RegPrecise 3
Regulator type: Transcription factor
Regulation mode: repressor
Size: 5 genes in 5 operons
Method: comparative genomics reconstruction; positions are relative to the first gene's start codon
Biological process: Sucrose utilization
Effector: Sucrose
Regulator family: LacI
Regulator locus tag: MADE_02629
Regulog: ScrR - Alteromonadales

Regulated operons:
- omp(Scr). Site: ATTCTTAATCGATTAAGTAT at -101 (score 6.5). Genes: omp(Scr) (MADE_02625): Predicted sucrose-specific TonB-dependent receptor.
- scrP. Site: TATCTTAATCGATTAAGAGT at -202 (score 6.6). Genes: scrP (MADE_01971): Sucrose phosphorylase (EC 2.4.1.7).
- scrT. Site: TATCTTAATCGTTTAAGATT at -211 (score 6.7). Genes: scrT (MADE_00677): Predicted sucrose permease, MFS family, FucP subfamily.
- ams. Site: AATCTTAAACGATTAAGATA at -108 (score 6.7). Genes: ams (MADE_00676): Amylosucrase (EC 2.4.1.4).
- scrR. Site: TAAGTTAAACGTTTAAGATA at -108 (score 5.8). Genes: scrR (MADE_02629): Transcriptional regulator for sucrose utilization, LacI family.
